Tolpropamine H1-Antihistamine Action
Source: PathBank, through Pathway Commons. Organism: Homo sapiens.
The pairs below are inferred automatically from reactions and complexes. Any citations are for those, not for the pair itself.

Binary relations derived from the pathway's reactions:
- histamine affects HRH1 [PMID 2419744, 11238657, 12147327, 16354729, 18360087, 23333628].
- 1-phosphatidyl-1D-myo-inositol 4,5-bisphosphate is consumed under control of PLCB1 [PMID 11672421, 11752597, 15219998, 15343367, 17376402].
- 1-phosphatidyl-1D-myo-inositol 4,5-bisphosphate is used to produce 1D-myo-inositol 1,4,5-trisphosphate [PMID 7486687, 10579907, 11399424, 11672421, 11752597, 13678960 and 5 more]; 1,2-diacyl-sn-glycerol.
- PLCB1 controls production of 1D-myo-inositol 1,4,5-trisphosphate [PMID 1319997, 1328213, 1708307, 2558572, 3144974, 7683662 and 35 more]; 1,2-diacyl-sn-glycerol [PMID 1333955, 1374290, 1376928, 1599430, 1644792, 1705565 and 20 more].
- ITPR1 controls transport of the chemical calcium(2+) [PMID 1693919, 11413485, 12471263, 15545263, 16920709, 17429043 and 5 more].
- Found in complexes with one another: GNAQ, GNB1, GNG2, HRH1 [PMID 7972043, 9238069, 10518015, 15004227, 15782186, 16099817 and 3 more].
- GNAQ interacts with PLCB1 [PMID 11753430, 12193606, 16754659].
- NFKB1 interacts with PRKCB.

Genes (8): GNAQ, GNB1, GNG2, HRH1, ITPR1, NFKB1, PLCB1, PRKCB
Small molecules (5): 1,2-diacyl-sn-glycerol; 1-phosphatidyl-1D-myo-inositol 4,5-bisphosphate; 1D-myo-inositol 1,4,5-trisphosphate; calcium(2+); histamine